WNT5A-dependent internalization of FZD4

Organism: Homo sapiens
Source: Reactome R-HSA-5099900

WNT5A induces internalization of FZD4 in a manner that depends upon PKC-mediated phosphorylation of DVL2. Uptake of FZD4 appears to occur in a clathrin, AP-2 and ARBB2-dependent mannner (Chen et al, 2003; Yu et al, 2007; Yu et al, 2010).
PMID: 20947020, 17199046, 12958364

Part of: PCP/CE pathway

Steps in order:

Step 1. WNT5A binds FZD4
Inputs: FZD4 [plasma membrane] + palmitoleyl-N-glycosyl WNT5A [extracellular region]
Outputs: N4GlycoAsn-PalmS-WNT5A:FZD4 [plasma membrane]
WNT5A stimulation of FZD4-expressing HEK293 cells promotes internalization of the receptor, suggesting a receptor-ligand interaction (Chen et al, 2003).
Where:
  palmitoleyl-N-glycosyl WNT5A: with N4-glycosyl-L-asparagine, O-palmitoleyl-L-serine at 244
  N4GlycoAsn-PalmS-WNT5A:FZD4 = complex of FZD4, palmitoleyl-N-glycosyl WNT5A
PMID: 12958364
Follows, from another pathway: secretion of WNT ligands (in WNT ligand biogenesis and trafficking)
Next: step 2

Step 2. WNT5A-FZD4 recruits DVL2
Inputs: N4GlycoAsn-PalmS-WNT5A:FZD4 [plasma membrane] + DVL2 [cytosol]
Outputs: WNT5A:FZD4:DVL2 [plasma membrane]
DVL2 is recruited to the WNT5A:FZD4 receptor complex as assessed by co-localization and co-immunoprecipitation (Chen et al, 2003).
Where:
  WNT5A:FZD4:DVL2 = complex of N4GlycoAsn-PalmS-WNT5A:FZD4, DVL2
PMID: 12958364
Next: step 3

Step 3. DVL2 is phosphorylated by PKC
Inputs: WNT5A:FZD4:DVL2 [plasma membrane] + ATP [cytosol]
Outputs: ADP [cytosol] + WNT5A:FZD4:p-DVL2 [plasma membrane]
Enzyme or catalyst: Activated Protein kinase C (alpha, beta, gamma isoforms) [plasma membrane], calcium,diacylglycerol-dependent serine/threonine kinase activity (EC 2.7.11.13)
WNT5A-dependent phosphorylation of DVL2 by PKC is required for the internalization of FZD4 (Chen et al, 2003; Yu et al, 2007). Endogenous PKC alpha beta and gamma co-immunoprecipitate with myc-DVL2, and phosphorylation increases the association with beta-arrestin 2 (ARRB2) (Chen et al, 2003).
Where:
  WNT5A:FZD4:p-DVL2 = complex of N4GlycoAsn-PalmS-WNT5A:FZD4, p-DVL2
  p-DVL2: with phosphorylated residue
  Activated Protein kinase C (alpha, beta, gamma isoforms) = any of Activated PKC alpha, Activated PKC beta, Activated PKC gamma
  Activated PKC alpha = complex of DAG, 2 Ca2+, PS, PRKCA
  DAG = 1,2-diacyl-sn-glycerol
  PS = 3-sn-phosphatidyl-L-serine
  Activated PKC beta = complex of PRKCB, DAG, 3 Ca2+, PS
  Activated PKC gamma = complex of DAG, 3 Ca2+, PS, PRKCG
PMID: 17199046, 12958364
Next: step 4

Step 4. p-DVL2 recruits AP-2 and beta-arrestin 2 to promote clathrin-mediated endocytosis
Inputs: ARRB2 [cytosol] + clathrin:AP-2 [plasma membrane] + WNT5A:FZD4:p-DVL2 [plasma membrane]
Outputs: WNT5A:FZD4:p-DVL2:ARRB2:AP-2:clathrin [plasma membrane]
Evidence suggests that FZD4 is endocytosed in a clathrin- and AP-2-dependent manner upon stimulation with WNT5A. Direct interactions have been demonstrated between DVL2 and the AP-2 component mu 2 mediated by simultaneous interaction with the DEP domain and a tetrapeptide motif YHEL of DVL2. Mutation of these regions abrogates FZD4 internalization and PCP signaling (Yu et al, 2007; Yu et al, 2010). DVL2 also interacts with beta-arrestin2 (ARBB2) in a PKC-dependent manner, and in vitro phosphorylation of DVL2 by PKC enhances the interaction between DVL2 and ARBB2 as assessed by co-immunoprecipitation (Chen et al, 2003). There is conflicting evidence on the requirement for ARBB2 for the internalization of FZD4 upon WNT5A signaling, however (Chen et al, 2003; Yu et al, 2007).
Where:
  clathrin:AP-2 = complex of AP-2 Complex, 3 CLTC:3 CLC triskelion
  AP-2 Complex = complex of AP2S1, Adaptor protein complex 2 (AP-2) large adaptins, AP2M1, AP2B1
  Adaptor protein complex 2 (AP-2) large adaptins = any of AP2A2(1-939), AP2A1
  3 CLTC:3 CLC triskelion = complex of 3 Clathrin light chains, 3 CLTC
  Clathrin light chains = any of CLTA, CLTB
  WNT5A:FZD4:p-DVL2:ARRB2:AP-2:clathrin = complex of clathrin:AP-2, WNT5A:FZD4:p-DVL2:ARRB2
  WNT5A:FZD4:p-DVL2:ARRB2 = complex of ARRB2, N4GlycoAsn-PalmS-WNT5A:FZD4, p-DVL2
PMID: 20947020, 17199046, 12958364
Next: step 5

Step 5. WNT5A:FZD4 is endocytosed
Inputs: WNT5A:FZD4:p-DVL2:ARRB2:AP-2:clathrin [plasma membrane]
Outputs: ARRB2 [cytosol] + WNT5A:FZD4:p-DVL2:AP-2:clathrin [clathrin-coated endocytic vesicle membrane]
WNT5A-dependent FZD4 uptake into clathrin-coated vesicles depends upon AP-2 and possibly ARBB2 (Chen et al, 2003; Yu et al, 2007). Evidence suggests that ARBB2 dissociates from the receptor-ligand complex before internalization (Chen et al, 2003).
Where:
  WNT5A:FZD4:p-DVL2:AP-2:clathrin = complex of WNT5A:FZD4:p-DVL2, clathrin:AP-2
PMID: 17199046, 12958364

Members (15): AP2A1, AP2A2, AP2B1, AP2M1, AP2S1, ARRB2, CLTA, CLTB, CLTC, DVL2, FZD4, PRKCA, PRKCB, PRKCG, WNT5A